APOA5 (apolipoprotein A-V)
Signalling relations curated in SPIKE. Organism: Homo sapiens.

- Upstream: HNF4A regulates (effect not stated) APOA5 by transcription regulation [Prieur 2005, PMID 16051671]